Organism: Bacillus cereus (strain ZK / E33L)

Sub-pathway: (S)-tetrahydrodipicolinate from L-aspartate
Step 4 of 4: 4-hydroxy-tetrahydrodipicolinate reductase, gene dapB (BCE33L1415), UniProt Q63DK0, EC 1.17.1.8
  (S)-2,3,4,5-tetrahydrodipicolinate + NAD(+) + H2O = (2S,4S)-4-hydroxy-2,3,4,5-tetrahydrodipicolinate + NADH + H(+) [RHEA:35323]
  (S)-2,3,4,5-tetrahydrodipicolinate + NADP(+) + H2O = (2S,4S)-4-hydroxy-2,3,4,5-tetrahydrodipicolinate + NADPH + H(+) [RHEA:35331]
  Location: Cytoplasm
  Function: Catalyzes the conversion of 4-hydroxy-tetrahydrodipicolinate (HTPA) to tetrahydrodipicolinate.
  Evidence for the pathway: by sequence model

Sub-pathway: LL-2,6-diaminopimelate from (S)-tetrahydrodipicolinate (acetylase route)
Step 1 of 3: 2,3,4,5-tetrahydropyridine-2,6-dicarboxylate N-acetyltransferase, gene dapH (BCE33L3739), UniProt Q635U7, EC 2.3.1.89
  (S)-2,3,4,5-tetrahydrodipicolinate + acetyl-CoA + H2O = L-2-acetamido-6-oxoheptanedioate + CoA [RHEA:13085]
  Evidence for the pathway: by sequence model
Step 3 of 3: N-acetyldiaminopimelate deacetylase, gene BCE33L3738, UniProt Q635U8, EC 3.5.1.47
  N-acetyl-(2S,6S)-2,6-diaminopimelate + H2O = (2S,6S)-2,6-diaminopimelate + acetate [RHEA:20405]
  Function: Catalyzes the conversion of N-acetyl-diaminopimelate to diaminopimelate and acetate.
  Evidence for the pathway: by sequence model

Sub-pathway: DL-2,6-diaminopimelate from LL-2,6-diaminopimelate
Step 1 of 1: Diaminopimelate epimerase, gene dapF (BCE33L4667), UniProt Q632C7, EC 5.1.1.7
  (2S,6S)-2,6-diaminopimelate = meso-2,6-diaminopimelate [RHEA:15393]
  Location: Cytoplasm
  Evidence for the pathway: by sequence model

Pathway: L-lysine biosynthesis via DAP pathway (amino-acid biosynthesis) in Bacillus cereus (strain ZK / E33L).
